A KEGG ortholog group

Pathways:
* Calcium signaling pathway (map04020)

Diseases:
* Vacuolar myopathy with CASQ1 aggregates (H02320)

Name of this ortholog: calsequestrin 1
KEGG ortholog K23468
Symbol: CASQ1

Genes in model organisms:
* Homo sapiens (human): CASQ1
* Mus musculus (house mouse): Casq1
* Caenorhabditis elegans (nematode): csq-1
* Rattus norvegicus (rat): Casq1
* Danio rerio (zebrafish): casq1a, casq1b

References:
* Bataille N et al. Molecular cloning of human calmitine, a mitochondrial calcium binding protein, reveals identity with calsequestrine. Biochem Biophys Res Commun 203:1477-82 (1994) PMID:7945294
